MNXR154256: Acyl-CoA: diacylglycerol acyltransferase (22:6(4Z,7Z,10Z,13Z,16Z,19Z)/20:5(5Z,8Z,11Z,14Z,17Z)/22:6(4Z,7Z,10Z,13Z,16Z,19Z))

Reaction: 1,2-Diacyl-sn-glycerol(22:6(4Z,7Z,10Z,13Z,16Z,19Z)/20:5(5Z,8Z,11Z,14Z,17Z)) (MNXM1091585) + (4Z,7Z,10Z,13Z,16Z,19Z)-docosahexaenoyl-CoA (MNXM1104405) = Triacylglycerol (22:6(4Z,7Z,10Z,13Z,16Z,19Z)/20:5(5Z,8Z,11Z,14Z,17Z)/22:6(4Z,7Z,10Z,13Z,16Z,19Z)) (MNXM1094236) + CoA (MNXM727276)
Not balanced or not checked.
Compounds:
- 1,2-Diacyl-sn-glycerol(22:6(4Z,7Z,10Z,13Z,16Z,19Z)/20:5(5Z,8Z,11Z,14Z,17Z)) (MNXM1091585; biggM:12dgr226n3205n3)
- (4Z,7Z,10Z,13Z,16Z,19Z)-docosahexaenoyl-CoA (MNXM1104405; chebi:74298), C43H62N7O17P3S, charge -4, SMILES CC/C=C\C/C=C\C/C=C\C/C=C\C/C=C\C/C=C\CCC(=O)SCCNC(=O)CCNC(=O)[C@H](O)C(C)(C)COP(=O)([O-])OP(=O)([O-])OC[C@H]1O[C@@H](N2C=NC3=C2N=CN=C3N)[C@H](O)[C@@H]1OP(=O)([O-])[O-]
- Triacylglycerol (22:6(4Z,7Z,10Z,13Z,16Z,19Z)/20:5(5Z,8Z,11Z,14Z,17Z)/22:6(4Z,7Z,10Z,13Z,16Z,19Z)) (MNXM1094236; biggM:tag226n3205n3226n3)
- CoA (MNXM727276; chebi:57287), C21H32N7O16P3S, charge -4, SMILES CC(C)(COP(=O)([O-])OP(=O)([O-])OC[C@H]1O[C@@H](N2C=NC3=C2N=CN=C3N)[C@H](O)[C@@H]1OP(=O)([O-])[O-])[C@@H](O)C(=O)NCCC(=O)NCCS

The same reaction in each source database:
- BiGG ACOADAGAT_DHA_EPA_DHA_c (Acyl-CoA: diacylglycerol acyltransferase (22:6(4Z,7Z,10Z,13Z,16Z,19Z)/20:5(5Z,8Z,11Z,14Z,17Z)/22:6(4Z,7Z,10Z,13Z,16Z,19Z))): Coenzyme A + Triacylglycerol (22:6(4Z,7Z,10Z,13Z,16Z,19Z)/20:5(5Z,8Z,11Z,14Z,17Z)/22:6(4Z,7Z,10Z,13Z,16Z,19Z)) = Cervonyl coenzyme A + 1,2-Diacyl-sn-glycerol(22:6(4Z,7Z,10Z,13Z,16Z,19Z)/20:5(5Z,8Z,11Z,14Z,17Z))
